HAVCR1: pathway-derived functional interactions
Reactome functional interaction network. Organism: Homo sapiens.

- HAVCR1 acts on [activation] ACE2, AGRN, FURIN, GPC1, GPC2, GPC3, GPC4, GPC5, GPC6, HSPG2, SDC1, SDC2, SDC3, SDC4.
- HAVCR1 acts on and is inhibited (-) by [activation, inhibition] TMPRSS2.
- HAVCR1 is functionally linked, without direction, to [same reaction] NRP1.